Pathway figure: Roadmap to Modulated Anthocyanin Compositions in Carrots
Paper: A Roadmap to Modulated Anthocyanin Compositions in Carrots. Inger Bæksted Holme, et al. Plants (Basel). 2021 Mar;10(3):472. PMC7999315, F2

Caption: Simplified schematic diagram of the anthocyanin biosynthetic pathway. Structural enzymes are indicated in capital italic letters and intermediate compounds are represented in boxes. Enzymes underlined and with Dc prefix are upregulated in purple versus non-purple black carrot taproot tissue. PAL, phenylalanine ammonia lyase; C4H, cinnamate 4-hydroxylase; 4CL, 4-coumaroyl-coenzyme A ligase; CHS, chalcone synthase; CHI, chalcone isomerase; FNS, flavone synthase; F3H, flavanone 3-hydroxylase; FLS, flavonol synthase; F3′H, flavonoid 3′-hydroxylase; F3′5′H, flavonoid 3′-5′-hydroxylase; DFR, dihydroflavonol 4-reductase; LAR, leucoanthocyanidin reductase; ANR, anthocyanidin reductase; LDOX/ANS, leucoanthocyanidin dioxygenase/anthocyanidin synthase; UCGalT1, UDP-galactose: cyanidin galactosyltransferase; OMT, O-methyl transferase; UCGXT1, UDP-xylose:cyanidin 3-galactoside xylosyltransferase; UCGXGT1, UDP-glucose:cyanidin 3-xylosylgalactoside glucosyltransferase; SCPL, serine carboxypeptidase-like; USAGT1, UDP-glucose: sinapic acid glucosyltransferase. Bold arrows indicate direct conversion. Dashed arrow indicates conversion through intermediates.
